Cysteine Metabolism and Oxidative Processes in the Rat Liver and Kidney after Acute and Repeated Cocaine Treatment
Cysteine Metabolism and Oxidative Processes in the Rat Liver and Kidney after Acute and Repeated Cocaine Treatment. Danuta Kowalczyk-Pachel, et al. PLoS One. 2016;11(1):e0147238. PMC4726505, F1

Abbreviations: CBS—cystathionine β-synthase; CSE—γ-cystathionase; CDO—cysteine dioxygenase; SO—sulfite oxidase; TSR—thiosulfate reductase; TST—rhodanese.
